Glycerophospholipid Metabolism in Salmonella enterica subsp. enterica serovar Typhimurium str. LT2 (part 2 of 2)
Subsystem of STM_v1_0, a genome-scale metabolic model of Salmonella enterica subsp. enterica serovar Typhimurium str. LT2. It holds 226 reactions and 23 genes.

116. Lysophospholipase L2 (2-acylglycerophosphotidate, n-C16:0) (LPLIPAL2A160), EC 3.1.1.5
   2-hexadecanoyl-sn-glycerol 3-phosphate + H2O → Glycerol 3-phosphate + 2 H+ + Hexadecanoate (n-C16:0)  (cytosol)
   Genes: pldB [STM3961]

117. 2-acyl-glycerophospho-ethanolamine acyltransferase (n-C16:0) (2AGPEAT160), EC 2.3.1.40
   2-Acyl-sn-glycero-3-phosphoethanolamine (n-C16:0) + ATP + Hexadecanoate (n-C16:0) → AMP + Phosphatidylethanolamine (dihexadecanoyl, n-C16:0) + Diphosphate  (cytosol)
   Genes: aas [STM3010]

118. 2-acyl-glycerophospho-glycerol acyltransferase (n-C16:0) (2AGPGAT160)
   2-Acyl-sn-glycero-3-phosphoglycerol (n-C16:0) + ATP + Hexadecanoate (n-C16:0) → AMP + Phosphatidylglycerol (dihexadecanoyl, n-C16:0) + Diphosphate  (cytosol)
   Genes: aas [STM3010]

119. Lysophospholipase L2 (2-acylglycerophosphoethanolamine, n-C12:0) (LPLIPAL2E120)
   2-Acyl-sn-glycero-3-phosphoethanolamine (n-C12:0) + H2O → Dodecanoate (n-C12:0) + Sn-Glycero-3-phosphoethanolamine + H+  (cytosol)
   Genes: pldB [STM3961]

120. Lysophospholipase L2 (2-acylglycerophosphoethanolamine, n-C14:0) (LPLIPAL2E140)
   2-Acyl-sn-glycero-3-phosphoethanolamine (n-C14:0) + H2O → Sn-Glycero-3-phosphoethanolamine + H+ + Tetradecanoate (n-C14:0)  (cytosol)
   Genes: pldB [STM3961]

121. Lysophospholipase L2 (2-acylglycerophosphoethanolamine, n-C14:1) (LPLIPAL2E141)
   2-Acyl-sn-glycero-3-phosphoethanolamine (n-C14:1) + H2O → Sn-Glycero-3-phosphoethanolamine + H+ + Tetradecenoate (n-C14:1)  (cytosol)
   Genes: pldB [STM3961]

122. Lysophospholipase L2 (2-acylglycerophosphoethanolamine, n-C16:0) (LPLIPAL2E160), EC 3.1.1.5
   2-Acyl-sn-glycero-3-phosphoethanolamine (n-C16:0) + H2O → Sn-Glycero-3-phosphoethanolamine + H+ + Hexadecanoate (n-C16:0)  (cytosol)
   Genes: pldB [STM3961]

123. Lysophospholipase L2 (2-acylglycerophosphoethanolamine, n-C16:1) (LPLIPAL2E161)
   2-Acyl-sn-glycero-3-phosphoethanolamine (n-C16:1) + H2O → Sn-Glycero-3-phosphoethanolamine + H+ + Hexadecenoate (n-C16:1)  (cytosol)
   Genes: pldB [STM3961]

124. Lysophospholipase L2 (2-acylglycerophosphoethanolamine, n-C18:0) (LPLIPAL2E180), EC 3.1.1.5
   2-Acyl-sn-glycero-3-phosphoethanolamine (n-C18:0) + H2O → Sn-Glycero-3-phosphoethanolamine + H+ + Octadecanoate (n-C18:0)  (cytosol)
   Genes: pldB [STM3961]

125. Lysophospholipase L2 (2-acylglycerophosphoethanolamine, n-C18:1) (LPLIPAL2E181)
   2-Acyl-sn-glycero-3-phosphoethanolamine (n-C18:1) + H2O → Sn-Glycero-3-phosphoethanolamine + H+ + Octadecenoate (n-C18:1)  (cytosol)
   Genes: pldB [STM3961]

126. Lysophospholipase L2 (2-acylglycerophosphoglycerol, n-C12:0) (LPLIPAL2G120)
   2-Acyl-sn-glycero-3-phosphoglycerol (n-C12:0) + H2O → Dodecanoate (n-C12:0) + Glycerophosphoglycerol + H+  (cytosol)
   Genes: pldB [STM3961]

127. Lysophospholipase L2 (2-acylglycerophosphoglycerol, n-C14:0) (LPLIPAL2G140)
   2-Acyl-sn-glycero-3-phosphoglycerol (n-C14:0) + H2O → Glycerophosphoglycerol + H+ + Tetradecanoate (n-C14:0)  (cytosol)
   Genes: pldB [STM3961]

128. Lysophospholipase L2 (2-acylglycerophosphoglycerol, n-C14:1) (LPLIPAL2G141)
   2-Acyl-sn-glycero-3-phosphoglycerol (n-C14:1) + H2O → Glycerophosphoglycerol + H+ + Tetradecenoate (n-C14:1)  (cytosol)
   Genes: pldB [STM3961]

129. Lysophospholipase L2 (2-acylglycerophosphoglycerol, n-C16:0) (LPLIPAL2G160)
   2-Acyl-sn-glycero-3-phosphoglycerol (n-C16:0) + H2O → Glycerophosphoglycerol + H+ + Hexadecanoate (n-C16:0)  (cytosol)
   Genes: pldB [STM3961]

130. Lysophospholipase L2 (2-acylglycerophosphoglycerol, n-C16:1) (LPLIPAL2G161)
   2-Acyl-sn-glycero-3-phosphoglycerol (n-C16:1) + H2O → Glycerophosphoglycerol + H+ + Hexadecenoate (n-C16:1)  (cytosol)
   Genes: pldB [STM3961]

131. Lysophospholipase L2 (2-acylglycerophosphoglycerol, n-C18:0) (LPLIPAL2G180)
   2-Acyl-sn-glycero-3-phosphoglycerol (n-C18:0) + H2O → Glycerophosphoglycerol + H+ + Octadecanoate (n-C18:0)  (cytosol)
   Genes: pldB [STM3961]

132. Lysophospholipase L2 (2-acylglycerophosphoglycerol, n-C18:1) (LPLIPAL2G181)
   2-Acyl-sn-glycero-3-phosphoglycerol (n-C18:1) + H2O → Glycerophosphoglycerol + H+ + Octadecenoate (n-C18:1)  (cytosol)
   Genes: pldB [STM3961]

133. Phospholipase A1 (phosphatidylethanolamine, n-C14:1) (periplasm) (PLIPA1E141pp)
   H2O + Phosphatidylethanolamine (ditetradec-7-enoyl, n-C14:1) → 2-Acyl-sn-glycero-3-phosphoethanolamine (n-C14:1) + H+ + Tetradecenoate (n-C14:1)  (periplasm)
   Genes: pldA [STM3957]

134. Phospholipase A1 (phosphatidylethanolamine, n-C16:0) (periplasm) (PLIPA1E160pp), EC 3.1.1.32
   H2O + Phosphatidylethanolamine (dihexadecanoyl, n-C16:0) → 2-Acyl-sn-glycero-3-phosphoethanolamine (n-C16:0) + H+ + Hexadecanoate (n-C16:0)  (periplasm)
   Genes: pldA [STM3957]

135. Phospholipase A1 (phosphatidylethanolamine, n-C16:1) (periplasm) (PLIPA1E161pp)
   H2O + Phosphatidylethanolamine (dihexadec-9enoyl, n-C16:1) → 2-Acyl-sn-glycero-3-phosphoethanolamine (n-C16:1) + H+ + Hexadecenoate (n-C16:1)  (periplasm)
   Genes: pldA [STM3957]

136. Phospholipase A1 (phosphatidylethanolamine, n-C18:0) (periplasm) (PLIPA1E180pp), EC 3.1.1.32
   H2O + Phosphatidylethanolamine (dioctadecanoyl, n-C18:0) → 2-Acyl-sn-glycero-3-phosphoethanolamine (n-C18:0) + H+ + Octadecanoate (n-C18:0)  (periplasm)
   Genes: pldA [STM3957]

137. Phospholipase A1 (phosphatidylethanolamine, n-C18:1) (periplasm) (PLIPA1E181pp)
   H2O + Phosphatidylethanolamine (dioctadec-11-enoyl, n-C18:1) → 2-Acyl-sn-glycero-3-phosphoethanolamine (n-C18:1) + H+ + Octadecenoate (n-C18:1)  (periplasm)
   Genes: pldA [STM3957]

138. Phosphatidylglycerol phosphate phosphatase (periplasm, n-C14:0) (PGPP120pp), EC 3.1.3.27
   H2O + Phosphatidylglycerophosphate (didodecanoyl, n-C12:0) → Phosphatidylglycerol (didodecanoyl, n-C12:0) + Phosphate  (periplasm)
   Genes: pgpB [STM1710] or pgpA [STM0420]

139. Cardiolipin synthase (periplasmic, n-C12:0) (CLPNS120pp)
   2 Phosphatidylglycerol (didodecanoyl, n-C12:0) ⇌ Cardiolipin (tetradodecanoyl, n-C12:0) + Glycerol  (periplasm)
   Genes: cls [STM1739] or ybhO [STM0812]

140. Cardiolipin hydrolase (periplasm, n-C12:0) (CLPNH120pp)
   Cardiolipin (tetradodecanoyl, n-C12:0) + H2O → H+ + 1,2-didodecanoyl-sn-glycerol 3-phosphate + Phosphatidylglycerol (didodecanoyl, n-C12:0)  (periplasm)

141. Phosphatidate phosphatase (periplasmic, n-C12:0) (PAPA120pp)
   H2O + 1,2-didodecanoyl-sn-glycerol 3-phosphate → 1,2-Diacyl-sn-glycerol (didodecanoyl, n-C12:0) + Phosphate  (periplasm)
   Genes: pgpB [STM1710]

142. Phospholipase A2 (phosphatidate, n-C12:0) (periplasm) (PLIPA2A120pp), EC 3.1.1.4
   H2O + 1,2-didodecanoyl-sn-glycerol 3-phosphate → 1-dodecanoyl-sn-glycerol 3-phosphate + Dodecanoate (n-C12:0) + H+  (periplasm)
   Genes: pldA [STM3957]

143. Lysophospholipase L1 (2-acylglycerophosphotidate, n-C12:0) (periplasm) (LPLIPAL1A120pp), EC 3.1.1.5
   1-dodecanoyl-sn-glycerol 3-phosphate + H2O → Dodecanoate (n-C12:0) + Glycerol 3-phosphate + H+  (periplasm)
   Genes: tesA [STM0506]

144. Phospholipase A1 (phosphatidate, n-C12:0) (periplasm) (PLIPA1A120pp), EC 3.1.1.32
   H2O + 1,2-didodecanoyl-sn-glycerol 3-phosphate → 2-dodecanoyl-sn-glycerol 3-phosphate + Dodecanoate (n-C12:0)  (periplasm)
   Genes: pldA [STM3957]

145. Phospholipase A1 (phosphatidylglycerol, n-C12:0) (periplasm) (PLIPA1G120pp)
   H2O + Phosphatidylglycerol (didodecanoyl, n-C12:0) → 2-Acyl-sn-glycero-3-phosphoglycerol (n-C12:0) + Dodecanoate (n-C12:0) + H+  (periplasm)
   Genes: pldA [STM3957]

146. Phospholipase A2 (phosphatidylglycerol, n-C12:0) (periplasm) (PLIPA2G120pp)
   H2O + Phosphatidylglycerol (didodecanoyl, n-C12:0) → 1-Acyl-sn-glycero-3-phosphoglycerol (n-C12:0) + Dodecanoate (n-C12:0) + H+  (periplasm)
   Genes: pldA [STM3957]

147. Lysophospholipase L1 (2-acylglycerophosphoglycerol, n-C12:0) (periplasm) (LPLIPAL1G120pp)
   1-Acyl-sn-glycero-3-phosphoglycerol (n-C12:0) + H2O → Dodecanoate (n-C12:0) + Glycerophosphoglycerol + H+  (periplasm)
   Genes: tesA [STM0506]

148. Glycerophosphodiester phosphodiesterase (Glycerophosphoglycerol) (GPDDA4pp), EC 3.1.4.46
   Glycerophosphoglycerol + H2O → Glycerol 3-phosphate + Glycerol + H+  (periplasm)
   Genes: glpQ [STM2282]

149. Cardiolipin synthase (periplasmic, n-C14:0) (CLPNS140pp)
   2 Phosphatidylglycerol (ditetradecanoyl, n-C14:0) ⇌ Cardiolipin (tetratetradecanoyl, n-C14:0) + Glycerol  (periplasm)
   Genes: cls [STM1739] or ybhO [STM0812]

150. Cardiolipin hydrolase (periplasm, n-C14:0) (CLPNH140pp)
   Cardiolipin (tetratetradecanoyl, n-C14:0) + H2O → H+ + 1,2-ditetradecanoyl-sn-glycerol 3-phosphate + Phosphatidylglycerol (ditetradecanoyl, n-C14:0)  (periplasm)

151. Phosphatidate phosphatase (periplasmic, n-C14:0) (PAPA140pp)
   H2O + 1,2-ditetradecanoyl-sn-glycerol 3-phosphate → 1,2-Diacyl-sn-glycerol (ditetradecanoyl, n-C14:0) + Phosphate  (periplasm)
   Genes: pgpB [STM1710]

152. Phospholipase A2 (phosphatidate, n-C14:0) (periplasm) (PLIPA2A140pp), EC 3.1.1.4
   H2O + 1,2-ditetradecanoyl-sn-glycerol 3-phosphate → 1-tetradecanoyl-sn-glycerol 3-phosphate + H+ + Tetradecanoate (n-C14:0)  (periplasm)
   Genes: pldA [STM3957]

153. Lysophospholipase L1 (2-acylglycerophosphotidate, n-C14:0) (periplasm) (LPLIPAL1A140pp), EC 3.1.1.5
   1-tetradecanoyl-sn-glycerol 3-phosphate + H2O → Glycerol 3-phosphate + H+ + Tetradecanoate (n-C14:0)  (periplasm)
   Genes: tesA [STM0506]

154. Phospholipase A1 (phosphatidate, n-C14:0) (periplasm) (PLIPA1A140pp), EC 3.1.1.32
   H2O + 1,2-ditetradecanoyl-sn-glycerol 3-phosphate → 2-tetradecanoyl-sn-glycerol 3-phosphate + Tetradecanoate (n-C14:0)  (periplasm)
   Genes: pldA [STM3957]

155. Phospholipase A1 (phosphatidylglycerol, n-C14:0) (periplasm) (PLIPA1G140pp)
   H2O + Phosphatidylglycerol (ditetradecanoyl, n-C14:0) → 2-Acyl-sn-glycero-3-phosphoglycerol (n-C14:0) + H+ + Tetradecanoate (n-C14:0)  (periplasm)
   Genes: pldA [STM3957]

156. Phospholipase A2 (phosphatidylglycerol, n-C14:0) (periplasm) (PLIPA2G140pp)
   H2O + Phosphatidylglycerol (ditetradecanoyl, n-C14:0) → 1-Acyl-sn-glycero-3-phosphoglycerol (n-C14:0) + H+ + Tetradecanoate (n-C14:0)  (periplasm)
   Genes: pldA [STM3957]

157. Lysophospholipase L1 (2-acylglycerophosphoglycerol, n-C14:0) (periplasm) (LPLIPAL1G140pp)
   1-Acyl-sn-glycero-3-phosphoglycerol (n-C14:0) + H2O → Glycerophosphoglycerol + H+ + Tetradecanoate (n-C14:0)  (periplasm)
   Genes: tesA [STM0506]

158. Cardiolipin synthase (periplasmic, n-C14:1) (CLPNS141pp)
   2 Phosphatidylglycerol (ditetradec-7-enoyl, n-C14:1) ⇌ Cardiolipin (tetratetradec-7-enoyl, n-C14:1) + Glycerol  (periplasm)
   Genes: cls [STM1739] or ybhO [STM0812]

159. Cardiolipin hydrolase (periplasm, n-C14:1) (CLPNH141pp)
   Cardiolipin (tetratetradec-7-enoyl, n-C14:1) + H2O → H+ + 1,2-ditetradec-7-enoyl-sn-glycerol 3-phosphate + Phosphatidylglycerol (ditetradec-7-enoyl, n-C14:1)  (periplasm)

160. Phosphatidate phosphatase (periplasmic, n-C14:1) (PAPA141pp)
   H2O + 1,2-ditetradec-7-enoyl-sn-glycerol 3-phosphate → 1,2-Diacyl-sn-glycerol (ditetradec-7-enoyl, n-C14:1) + Phosphate  (periplasm)
   Genes: pgpB [STM1710]

161. Phospholipase A2 (phosphatidate, n-C14:1) (periplasm) (PLIPA2A141pp), EC 3.1.1.4
   H2O + 1,2-ditetradec-7-enoyl-sn-glycerol 3-phosphate → 1-tetradec-7-enoyl-sn-glycerol 3-phosphate + H+ + Tetradecenoate (n-C14:1)  (periplasm)
   Genes: pldA [STM3957]

162. Lysophospholipase L1 (2-acylglycerophosphotidate, n-C14:1) (periplasm) (LPLIPAL1A141pp), EC 3.1.1.5
   1-tetradec-7-enoyl-sn-glycerol 3-phosphate + H2O → Glycerol 3-phosphate + H+ + Tetradecenoate (n-C14:1)  (periplasm)
   Genes: tesA [STM0506]

163. Phospholipase A1 (phosphatidate, n-C14:1) (periplasm) (PLIPA1A141pp), EC 3.1.1.32
   H2O + 1,2-ditetradec-7-enoyl-sn-glycerol 3-phosphate → 2-tetradec-7-enoyl-sn-glycerol 3-phosphate + Tetradecenoate (n-C14:1)  (periplasm)
   Genes: pldA [STM3957]

164. Phospholipase A1 (phosphatidylglycerol, n-C14:1) (periplasm) (PLIPA1G141pp)
   H2O + Phosphatidylglycerol (ditetradec-7-enoyl, n-C14:1) → 2-Acyl-sn-glycero-3-phosphoglycerol (n-C14:1) + H+ + Tetradecenoate (n-C14:1)  (periplasm)
   Genes: pldA [STM3957]

165. Phospholipase A2 (phosphatidylglycerol, n-C14:1) (periplasm) (PLIPA2G141pp)
   H2O + Phosphatidylglycerol (ditetradec-7-enoyl, n-C14:1) → 1-Acyl-sn-glycero-3-phosphoglycerol (n-C14:1) + H+ + Tetradecenoate (n-C14:1)  (periplasm)
   Genes: pldA [STM3957]

166. Lysophospholipase L1 (2-acylglycerophosphoglycerol, n-C14:1) (periplasm) (LPLIPAL1G141pp)
   1-Acyl-sn-glycero-3-phosphoglycerol (n-C14:1) + H2O → Glycerophosphoglycerol + H+ + Tetradecenoate (n-C14:1)  (periplasm)
   Genes: tesA [STM0506]

167. Cardiolipin synthase (periplasmic, n-C16:0) (CLPNS160pp)
   2 Phosphatidylglycerol (dihexadecanoyl, n-C16:0) ⇌ Cardiolipin (tetrahexadecanoyl, n-C16:0) + Glycerol  (periplasm)
   Genes: cls [STM1739] or ybhO [STM0812]

168. Cardiolipin hydrolase (periplasm, n-C16:0) (CLPNH160pp)
   Cardiolipin (tetrahexadecanoyl, n-C16:0) + H2O → H+ + 1,2-dihexadecanoyl-sn-glycerol 3-phosphate + Phosphatidylglycerol (dihexadecanoyl, n-C16:0)  (periplasm)

169. Phosphatidate phosphatase (periplasmic, n-C16:0) (PAPA160pp), EC 3.1.3.4
   H2O + 1,2-dihexadecanoyl-sn-glycerol 3-phosphate → 1,2-Diacyl-sn-glycerol (dihexadecanoyl, n-C16:0) + Phosphate  (periplasm)
   Genes: pgpB [STM1710]

170. Phospholipase A2 (phosphatidate, n-C16:0) (periplasm) (PLIPA2A160pp), EC 3.1.1.4
   H2O + 1,2-dihexadecanoyl-sn-glycerol 3-phosphate → 1-hexadecanoyl-sn-glycerol 3-phosphate + H+ + Hexadecanoate (n-C16:0)  (periplasm)
   Genes: pldA [STM3957]

171. Lysophospholipase L1 (2-acylglycerophosphotidate, n-C16:0) (periplasm) (LPLIPAL1A160pp), EC 3.1.1.5
   1-hexadecanoyl-sn-glycerol 3-phosphate + H2O → Glycerol 3-phosphate + H+ + Hexadecanoate (n-C16:0)  (periplasm)
   Genes: tesA [STM0506]

172. Phospholipase A1 (phosphatidate, n-C16:0) (periplasm) (PLIPA1A160pp), EC 3.1.1.32
   H2O + 1,2-dihexadecanoyl-sn-glycerol 3-phosphate → 2-hexadecanoyl-sn-glycerol 3-phosphate + Hexadecanoate (n-C16:0)  (periplasm)
   Genes: pldA [STM3957]

173. Phospholipase A1 (phosphatidylglycerol, n-C16:0) (periplasm) (PLIPA1G160pp)
   H2O + Phosphatidylglycerol (dihexadecanoyl, n-C16:0) → 2-Acyl-sn-glycero-3-phosphoglycerol (n-C16:0) + H+ + Hexadecanoate (n-C16:0)  (periplasm)
   Genes: pldA [STM3957]

174. Phospholipase A2 (phosphatidylglycerol, n-C16:0) (periplasm) (PLIPA2G160pp)
   H2O + Phosphatidylglycerol (dihexadecanoyl, n-C16:0) → 1-Acyl-sn-glycero-3-phosphoglycerol (n-C16:0) + H+ + Hexadecanoate (n-C16:0)  (periplasm)
   Genes: pldA [STM3957]

175. Lysophospholipase L1 (2-acylglycerophosphoglycerol, n-C16:0) (periplasm) (LPLIPAL1G160pp)
   1-Acyl-sn-glycero-3-phosphoglycerol (n-C16:0) + H2O → Glycerophosphoglycerol + H+ + Hexadecanoate (n-C16:0)  (periplasm)
   Genes: tesA [STM0506]

176. Cardiolipin synthase (periplasmic, n-C16:1) (CLPNS161pp)
   2 Phosphatidylglycerol (dihexadec-9-enoyl, n-C16:1) ⇌ Cardiolipin (tetrahexadec-9-enoyl, n-C16:1) + Glycerol  (periplasm)
   Genes: cls [STM1739] or ybhO [STM0812]

177. Cardiolipin hydrolase (periplasm, n-C16:1) (CLPNH161pp)
   Cardiolipin (tetrahexadec-9-enoyl, n-C16:1) + H2O → H+ + 1,2-dihexadec-9-enoyl-sn-glycerol 3-phosphate + Phosphatidylglycerol (dihexadec-9-enoyl, n-C16:1)  (periplasm)

178. Phosphatidate phosphatase (periplasmic, n-C16:1) (PAPA161pp)
   H2O + 1,2-dihexadec-9-enoyl-sn-glycerol 3-phosphate → 1,2-Diacyl-sn-glycerol (dihexadec-9-enoyl, n-C16:1) + Phosphate  (periplasm)
   Genes: pgpB [STM1710]

179. Phospholipase A2 (phosphatidate, n-C16:1) (periplasm) (PLIPA2A161pp)
   H2O + 1,2-dihexadec-9-enoyl-sn-glycerol 3-phosphate → 1-hexadec-9-enoyl-sn-glycerol 3-phosphate + H+ + Hexadecenoate (n-C16:1)  (periplasm)
   Genes: pldA [STM3957]

180. Lysophospholipase L1 (2-acylglycerophosphotidate, n-C16:1) (periplasm) (LPLIPAL1A161pp)
   1-hexadec-9-enoyl-sn-glycerol 3-phosphate + H2O → Glycerol 3-phosphate + H+ + Hexadecenoate (n-C16:1)  (periplasm)
   Genes: tesA [STM0506]

181. Phospholipase A1 (phosphatidate, n-C16:1) (periplasm) (PLIPA1A161pp)
   H2O + 1,2-dihexadec-9-enoyl-sn-glycerol 3-phosphate → 2-hexadec-9-enoyl-sn-glycerol 3-phosphate + Hexadecenoate (n-C16:1)  (periplasm)
   Genes: pldA [STM3957]

182. Phospholipase A1 (phosphatidylglycerol, n-C16:1) (periplasm) (PLIPA1G161pp)
   H2O + Phosphatidylglycerol (dihexadec-9-enoyl, n-C16:1) → 2-Acyl-sn-glycero-3-phosphoglycerol (n-C16:1) + H+ + Hexadecenoate (n-C16:1)  (periplasm)
   Genes: pldA [STM3957]

183. Phospholipase A2 (phosphatidylglycerol, n-C16:1) (periplasm) (PLIPA2G161pp)
   H2O + Phosphatidylglycerol (dihexadec-9-enoyl, n-C16:1) → 1-Acyl-sn-glycero-3-phosphoglycerol (n-C16:1) + H+ + Hexadecenoate (n-C16:1)  (periplasm)
   Genes: pldA [STM3957]

184. Lysophospholipase L1 (2-acylglycerophosphoglycerol, n-C16:1) (periplasm) (LPLIPAL1G161pp)
   1-Acyl-sn-glycero-3-phosphoglycerol (n-C16:1) + H2O → Glycerophosphoglycerol + H+ + Hexadecenoate (n-C16:1)  (periplasm)
   Genes: tesA [STM0506]

185. Cardiolipin synthase (periplasmic, n-C18:0) (CLPNS180pp)
   2 Phosphatidylglycerol (dioctadecanoyl, n-C18:0) ⇌ Cardiolipin (tetraoctadecanoyl, n-C18:0) + Glycerol  (periplasm)
   Genes: cls [STM1739] or ybhO [STM0812]

186. Cardiolipin hydrolase (periplasm, n-C18:0) (CLPNH180pp)
   Cardiolipin (tetraoctadecanoyl, n-C18:0) + H2O → H+ + 1,2-dioctadecanoyl-sn-glycerol 3-phosphate + Phosphatidylglycerol (dioctadecanoyl, n-C18:0)  (periplasm)

187. Phosphatidate phosphatase (periplasmic, n-C18:0) (PAPA180pp)
   H2O + 1,2-dioctadecanoyl-sn-glycerol 3-phosphate → 1,2-Diacyl-sn-glycerol (dioctadecanoyl, n-C18:0) + Phosphate  (periplasm)
   Genes: pgpB [STM1710]

188. Phospholipase A2 (phosphatidate, n-C18:0) (periplasm) (PLIPA2A180pp), EC 3.1.1.4
   H2O + 1,2-dioctadecanoyl-sn-glycerol 3-phosphate → 1-octadecanoyl-sn-glycerol 3-phosphate + H+ + Octadecanoate (n-C18:0)  (periplasm)
   Genes: pldA [STM3957]

189. Lysophospholipase L1 (2-acylglycerophosphotidate, n-C18:0) (periplasm) (LPLIPAL1A180pp), EC 3.1.1.5
   1-octadecanoyl-sn-glycerol 3-phosphate + H2O → Glycerol 3-phosphate + H+ + Octadecanoate (n-C18:0)  (periplasm)
   Genes: tesA [STM0506]

190. Phospholipase A1 (phosphatidate, n-C18:0) (periplasm) (PLIPA1A180pp), EC 3.1.1.32
   H2O + 1,2-dioctadecanoyl-sn-glycerol 3-phosphate → 2-octadecanoyl-sn-glycerol 3-phosphate + Octadecanoate (n-C18:0)  (periplasm)
   Genes: pldA [STM3957]

191. Phospholipase A1 (phosphatidylglycerol, n-C18:0) (periplasm) (PLIPA1G180pp)
   H2O + Phosphatidylglycerol (dioctadecanoyl, n-C18:0) → 2-Acyl-sn-glycero-3-phosphoglycerol (n-C18:0) + H+ + Octadecanoate (n-C18:0)  (periplasm)
   Genes: pldA [STM3957]

192. Phospholipase A2 (phosphatidylglycerol, n-C18:0) (periplasm) (PLIPA2G180pp)
   H2O + Phosphatidylglycerol (dioctadecanoyl, n-C18:0) → 1-Acyl-sn-glycero-3-phosphoglycerol (n-C18:0) + H+ + Octadecanoate (n-C18:0)  (periplasm)
   Genes: pldA [STM3957]

193. Lysophospholipase L1 (2-acylglycerophosphoglycerol, n-C18:0) (periplasm) (LPLIPAL1G180pp)
   1-Acyl-sn-glycero-3-phosphoglycerol (n-C18:0) + H2O → Glycerophosphoglycerol + H+ + Octadecanoate (n-C18:0)  (periplasm)
   Genes: tesA [STM0506]

194. Cardiolipin synthase (periplasmic, n-C18:1) (CLPNS181pp)
   2 Phosphatidylglycerol (dioctadec-11-enoyl, n-C18:1) ⇌ Cardiolipin (tetraoctadec-11-enoyl, n-C18:1) + Glycerol  (periplasm)
   Genes: cls [STM1739] or ybhO [STM0812]

195. Cardiolipin hydrolase (periplasm, n-C18:1) (CLPNH181pp)
   Cardiolipin (tetraoctadec-11-enoyl, n-C18:1) + H2O → H+ + 1,2-dioctadec-11-enoyl-sn-glycerol 3-phosphate + Phosphatidylglycerol (dioctadec-11-enoyl, n-C18:1)  (periplasm)

196. Phosphatidate phosphatase (periplasmic, n-C18:1) (PAPA181pp)
   H2O + 1,2-dioctadec-11-enoyl-sn-glycerol 3-phosphate → 1,2-Diacyl-sn-glycerol (dioctadec-11-enoyl, n-C18:1) + Phosphate  (periplasm)
   Genes: pgpB [STM1710]

197. Phospholipase A2 (phosphatidate, n-C18:1) (periplasm) (PLIPA2A181pp)
   H2O + 1,2-dioctadec-11-enoyl-sn-glycerol 3-phosphate → 1-octadec-11-enoyl-sn-glycerol 3-phosphate + H+ + Octadecenoate (n-C18:1)  (periplasm)
   Genes: pldA [STM3957]

198. Lysophospholipase L1 (2-acylglycerophosphotidate, n-C18:1) (periplasm) (LPLIPAL1A181pp)
   1-octadec-11-enoyl-sn-glycerol 3-phosphate + H2O → Glycerol 3-phosphate + H+ + Octadecenoate (n-C18:1)  (periplasm)
   Genes: tesA [STM0506]

199. Phospholipase A1 (phosphatidate, n-C18:1) (periplasm) (PLIPA1A181pp)
   H2O + 1,2-dioctadec-11-enoyl-sn-glycerol 3-phosphate → 2-octadec-11-enoyl-sn-glycerol 3-phosphate + Octadecenoate (n-C18:1)  (periplasm)
   Genes: pldA [STM3957]

200. Phospholipase A1 (phosphatidylglycerol, n-C18:1) (periplasm) (PLIPA1G181pp)
   H2O + Phosphatidylglycerol (dioctadec-11-enoyl, n-C18:1) → 2-Acyl-sn-glycero-3-phosphoglycerol (n-C18:1) + H+ + Octadecenoate (n-C18:1)  (periplasm)
   Genes: pldA [STM3957]

201. Phospholipase A2 (phosphatidylglycerol, n-C18:1) (periplasm) (PLIPA2G181pp)
   H2O + Phosphatidylglycerol (dioctadec-11-enoyl, n-C18:1) → 1-Acyl-sn-glycero-3-phosphoglycerol (n-C18:1) + H+ + Octadecenoate (n-C18:1)  (periplasm)
   Genes: pldA [STM3957]

202. Lysophospholipase L1 (2-acylglycerophosphoglycerol, n-C18:1) (periplasm) (LPLIPAL1G181pp)
   1-Acyl-sn-glycero-3-phosphoglycerol (n-C18:1) + H2O → Glycerophosphoglycerol + H+ + Octadecenoate (n-C18:1)  (periplasm)
   Genes: tesA [STM0506]

203. Phosphatidylglycerol phosphate phosphatase (periplasm, n-C14:0) (PGPP140pp)
   H2O + Phosphatidylglycerophosphate (ditetradecanoyl, n-C14:0) → Phosphatidylglycerol (ditetradecanoyl, n-C14:0) + Phosphate  (periplasm)
   Genes: pgpB [STM1710] or pgpA [STM0420]

204. Phosphatidylglycerol phosphate phosphatase (periplasm, n-C14:1) (PGPP141pp)
   H2O + Phosphatidylglycerophosphate (ditetradec-7-enoyl, n-C14:1) → Phosphatidylglycerol (ditetradec-7-enoyl, n-C14:1) + Phosphate  (periplasm)
   Genes: pgpA [STM0420] or pgpB [STM1710]

205. Phosphatidylglycerol phosphate phosphatase (periplasm, n-C16:0) (PGPP160pp), EC 3.1.3.27
   H2O + Phosphatidylglycerophosphate (dihexadecanoyl, n-C16:0) → Phosphatidylglycerol (dihexadecanoyl, n-C16:0) + Phosphate  (periplasm)
   Genes: pgpA [STM0420] or pgpB [STM1710]

206. Phosphatidylglycerol phosphate phosphatase (periplasm, n-C16:1) (PGPP161pp), EC 3.1.3.27
   H2O + Phosphatidylglycerophosphate (dihexadec-9-enoyl, n-C16:1) → Phosphatidylglycerol (dihexadec-9-enoyl, n-C16:1) + Phosphate  (periplasm)
   Genes: pgpB [STM1710] or pgpA [STM0420]

207. Phospholipase A2 (phosphatidylethanolamine, n-C12:0) (periplasm) (PLIPA2E120pp)
   H2O + Phosphatidylethanolamine (didodecanoyl, n-C12:0) → 1-Acyl-sn-glycero-3-phosphoethanolamine (n-C12:0) + Dodecanoate (n-C12:0) + H+  (periplasm)
   Genes: pldA [STM3957]

208. Lysophospholipase L1 (2-acylglycerophosphoethanolamine, n-C12:0) (periplasm) (LPLIPAL1E120pp)
   1-Acyl-sn-glycero-3-phosphoethanolamine (n-C12:0) + H2O → Dodecanoate (n-C12:0) + Sn-Glycero-3-phosphoethanolamine + H+  (periplasm)
   Genes: tesA [STM0506]

209. Glycerophosphodiester phosphodiesterase (Glycerophosphoethanolamine) (GPDDA2pp), EC 3.1.4.46, 3.1.4.2
   Sn-Glycero-3-phosphoethanolamine + H2O → Ethanolamine + Glycerol 3-phosphate + H+  (periplasm)
   Genes: glpQ [STM2282]

210. Phosphatidylglycerol phosphate phosphatase (periplasm, n-C18:0) (PGPP180pp), EC 3.1.3.27
   H2O + Phosphatidylglycerophosphate (dioctadecanoyl, n-C18:0) → Phosphatidylglycerol (dioctadecanoyl, n-C18:0) + Phosphate  (periplasm)
   Genes: pgpB [STM1710] or pgpA [STM0420]

211. Phosphatidylglycerol phosphate phosphatase (periplasm, n-C18:1) (PGPP181pp), EC 3.1.3.27
   H2O + Phosphatidylglycerophosphate (dioctadec-11-enoyl, n-C18:1) → Phosphatidylglycerol (dioctadec-11-enoyl, n-C18:1) + Phosphate  (periplasm)
   Genes: pgpA [STM0420] or pgpB [STM1710]

212. Phospholipase A2 (phosphatidylethanolamine, n-C14:0) (periplasm) (PLIPA2E140pp)
   H2O + Phosphatidylethanolamine (ditetradecanoyl, n-C14:0) → 1-Acyl-sn-glycero-3-phosphoethanolamine (n-C14:0) + H+ + Tetradecanoate (n-C14:0)  (periplasm)
   Genes: pldA [STM3957]

213. Lysophospholipase L1 (2-acylglycerophosphoethanolamine, n-C14:0) (periplasm) (LPLIPAL1E140pp)
   1-Acyl-sn-glycero-3-phosphoethanolamine (n-C14:0) + H2O → Sn-Glycero-3-phosphoethanolamine + H+ + Tetradecanoate (n-C14:0)  (periplasm)
   Genes: tesA [STM0506]

214. Phospholipase A2 (phosphatidylethanolamine, n-C14:1) (periplasm) (PLIPA2E141pp)
   H2O + Phosphatidylethanolamine (ditetradec-7-enoyl, n-C14:1) → 1-Acyl-sn-glycero-3-phosphoethanolamine (n-C14:1) + H+ + Tetradecenoate (n-C14:1)  (periplasm)
   Genes: pldA [STM3957]

215. Lysophospholipase L1 (2-acylglycerophosphoethanolamine, n-C14:1) (periplasm) (LPLIPAL1E141pp)
   1-Acyl-sn-glycero-3-phosphoethanolamine (n-C14:1) + H2O → Sn-Glycero-3-phosphoethanolamine + H+ + Tetradecenoate (n-C14:1)  (periplasm)
   Genes: tesA [STM0506]

216. Phospholipase A2 (phosphatidylethanolamine, n-C16:0) (periplasm) (PLIPA2E160pp)
   H2O + Phosphatidylethanolamine (dihexadecanoyl, n-C16:0) → 1-Acyl-sn-glycero-3-phosphoethanolamine (n-C16:0) + H+ + Hexadecanoate (n-C16:0)  (periplasm)
   Genes: pldA [STM3957]

217. Lysophospholipase L1 (2-acylglycerophosphoethanolamine, n-C16:0) (periplasm) (LPLIPAL1E160pp)
   1-Acyl-sn-glycero-3-phosphoethanolamine (n-C16:0) + H2O → Sn-Glycero-3-phosphoethanolamine + H+ + Hexadecanoate (n-C16:0)  (periplasm)
   Genes: tesA [STM0506]

218. Phospholipase A2 (phosphatidylethanolamine, n-C16:1) (periplasm) (PLIPA2E161pp)
   H2O + Phosphatidylethanolamine (dihexadec-9enoyl, n-C16:1) → 1-Acyl-sn-glycero-3-phosphoethanolamine (n-C16:1) + H+ + Hexadecenoate (n-C16:1)  (periplasm)
   Genes: pldA [STM3957]

219. Lysophospholipase L1 (2-acylglycerophosphoethanolamine, n-C16:1) (periplasm) (LPLIPAL1E161pp)
   1-Acyl-sn-glycero-3-phosphoethanolamine (n-C16:1) + H2O → Sn-Glycero-3-phosphoethanolamine + H+ + Hexadecenoate (n-C16:1)  (periplasm)
   Genes: tesA [STM0506]

220. Phospholipase A2 (phosphatidylethanolamine, n-C18:0) (periplasm) (PLIPA2E180pp)
   H2O + Phosphatidylethanolamine (dioctadecanoyl, n-C18:0) → 1-Acyl-sn-glycero-3-phosphoethanolamine (n-C18:0) + H+ + Octadecanoate (n-C18:0)  (periplasm)
   Genes: pldA [STM3957]

221. Lysophospholipase L1 (2-acylglycerophosphoethanolamine, n-C18:0) (periplasm) (LPLIPAL1E180pp)
   1-Acyl-sn-glycero-3-phosphoethanolamine (n-C18:0) + H2O → Sn-Glycero-3-phosphoethanolamine + H+ + Octadecanoate (n-C18:0)  (periplasm)
   Genes: tesA [STM0506]

222. Phospholipase A2 (phosphatidylethanolamine, n-C18:1) (periplasm) (PLIPA2E181pp)
   H2O + Phosphatidylethanolamine (dioctadec-11-enoyl, n-C18:1) → 1-Acyl-sn-glycero-3-phosphoethanolamine (n-C18:1) + H+ + Octadecenoate (n-C18:1)  (periplasm)
   Genes: pldA [STM3957]

223. Lysophospholipase L1 (2-acylglycerophosphoethanolamine, n-C18:1) (periplasm) (LPLIPAL1E181pp)
   1-Acyl-sn-glycero-3-phosphoethanolamine (n-C18:1) + H2O → Sn-Glycero-3-phosphoethanolamine + H+ + Octadecenoate (n-C18:1)  (periplasm)
   Genes: tesA [STM0506]

224. Phospholipase A1 (phosphatidylethanolamine, n-C12:0) (periplasm) (PLIPA1E120pp)
   H2O + Phosphatidylethanolamine (didodecanoyl, n-C12:0) → 2-Acyl-sn-glycero-3-phosphoethanolamine (n-C12:0) + Dodecanoate (n-C12:0) + H+  (periplasm)
   Genes: pldA [STM3957]

225. Phospholipase A1 (phosphatidylethanolamine, n-C14:0) (periplasm) (PLIPA1E140pp)
   H2O + Phosphatidylethanolamine (ditetradecanoyl, n-C14:0) → 2-Acyl-sn-glycero-3-phosphoethanolamine (n-C14:0) + H+ + Tetradecanoate (n-C14:0)  (periplasm)
   Genes: pldA [STM3957]

226. Sulfite reductase (SO3R)
   5 H+ + 3 Nicotinamide adenine dinucleotide - reduced + Sulfite → 3 H2O + Hydrogen sulfide + 3 Nicotinamide adenine dinucleotide  (cytosol)
   Genes: asrA [STM2548] and asrB [STM2549] and asrC [STM2550]